Organism: Campylobacter jejuni subsp. jejuni serotype O:2 (strain ATCC 700819 / NCTC 11168)

Sub-pathway: isopentenyl diphosphate from 1-deoxy-D-xylulose 5-phosphate
Step 1 of 6: 1-deoxy-D-xylulose 5-phosphate reductoisomerase, gene dxr (Cj1346c), UniProt Q9PMV3, EC 1.1.1.267
  1-deoxy-D-xylulose 5-phosphate + NADPH + H(+) => 2-C-methyl-D-erythritol 4-phosphate + NADP(+) [RHEA:13717]
  Cofactors: Mg(2+), Mn(2+)
  Evidence for the pathway: by sequence model
Step 2 of 6: Bifunctional enzyme IspD/IspF, gene ispDF (Cj1607), UniProt Q9PM68, EC 2.7.7.60, 4.6.1.12
  2-C-methyl-D-erythritol 4-phosphate + CTP + H(+) = 4-CDP-2-C-methyl-D-erythritol + diphosphate [RHEA:13429] PMID:15233799
  4-CDP-2-C-methyl-D-erythritol 2-phosphate = 2-C-methyl-D-erythritol 2,4-cyclic diphosphate + CMP [RHEA:23864] PMID:15233799
  Cofactors: a divalent metal cation
  Function: Bifunctional enzyme that catalyzes the formation of 4-diphosphocytidyl-2-C-methyl-D-erythritol from CTP and 2-C-methyl-D-erythritol 4-phosphate (MEP) (IspD), and catalyzes the conversion of 4-diphosphocytidyl-2-C-methyl-D-erythritol 2-phosphate (CDP-ME2P) to 2-C-methyl-D-erythritol 2,4-cyclodiphosphate (ME-CPP) with a corresponding release of cytidine 5-monophosphate (CMP) (IspF).
  Evidence for the pathway: by sequence model
Step 3 of 6: 4-diphosphocytidyl-2-C-methyl-D-erythritol kinase, gene ispE (Cj1104), UniProt Q9PNJ0, EC 2.7.1.148
  4-CDP-2-C-methyl-D-erythritol + ATP = 4-CDP-2-C-methyl-D-erythritol 2-phosphate + ADP + H(+) [RHEA:18437]
  Function: Catalyzes the phosphorylation of the position 2 hydroxy group of 4-diphosphocytidyl-2C-methyl-D-erythritol.
  Evidence for the pathway: by sequence model
Step 4 of 6: Bifunctional enzyme IspD/IspF, gene ispDF (Cj1607), UniProt Q9PM68, EC 2.7.7.60, 4.6.1.12
  2-C-methyl-D-erythritol 4-phosphate + CTP + H(+) = 4-CDP-2-C-methyl-D-erythritol + diphosphate [RHEA:13429] PMID:15233799
  4-CDP-2-C-methyl-D-erythritol 2-phosphate = 2-C-methyl-D-erythritol 2,4-cyclic diphosphate + CMP [RHEA:23864] PMID:15233799
  Cofactors: a divalent metal cation
  Evidence for the pathway: by sequence model
Step 5 of 6: 4-hydroxy-3-methylbut-2-en-1-yl diphosphate synthase (flavodoxin), gene ispG (Cj0686), UniProt Q9PPM1, EC 1.17.7.3
  (2E)-4-hydroxy-3-methylbut-2-enyl diphosphate + oxidized [flavodoxin] + H2O + 2 H(+) = 2-C-methyl-D-erythritol 2,4-cyclic diphosphate + reduced [flavodoxin] [RHEA:43604]
  Cofactors: [4Fe-4S] cluster
  Function: Converts 2C-methyl-D-erythritol 2,4-cyclodiphosphate (ME-2,4cPP) into 1-hydroxy-2-methyl-2-(E)-butenyl 4-diphosphate.
  Evidence for the pathway: by sequence model
Step 6 of 6: 4-hydroxy-3-methylbut-2-enyl diphosphate reductase, gene ispH (Cj0894c), UniProt P0C632, EC 1.17.7.4
  isopentenyl diphosphate + 2 oxidized [2Fe-2S]-[ferredoxin] + H2O = (2E)-4-hydroxy-3-methylbut-2-enyl diphosphate + 2 reduced [2Fe-2S]-[ferredoxin] + 2 H(+) [RHEA:24488]
  dimethylallyl diphosphate + 2 oxidized [2Fe-2S]-[ferredoxin] + H2O = (2E)-4-hydroxy-3-methylbut-2-enyl diphosphate + 2 reduced [2Fe-2S]-[ferredoxin] + 2 H(+) [RHEA:24825]
  Cofactors: [4Fe-4S] cluster
  Function: Catalyzes the conversion of 1-hydroxy-2-methyl-2-(E)-butenyl 4-diphosphate (HMBPP) into a mixture of isopentenyl diphosphate (IPP) and dimethylallyl diphosphate (DMAPP). Acts in the terminal step of the DOXP/MEP pathway for isoprenoid precursor biosynthesis.
  Evidence for the pathway: by sequence model

Pathway: isopentenyl diphosphate biosynthesis via DXP pathway (isoprenoid biosynthesis) in Campylobacter jejuni subsp. jejuni serotype O:2 (strain ATCC 700819 / NCTC 11168).
